1-nitropyrene
Mus musculus, Comparative Toxicogenomics Database, MeSH C032668

1-nitropyrene results in increased expression of mRNA:
- Atg7, Map1lc3b (PMID 29078374)
- Cyp1a1, Cyp1b1 (PMID 12117779)
- Myc, Trp53 (PMID 10928071)
- Hras (PMID 11911274)

1-nitropyrene results in decreased expression of mRNA:
- Atp5pd, Ndufa1, Ndufa2, Ndufc2, Ndufs4 (PMID 29078374)
- Scd1 (PMID 21872649)
- Trp53 (PMID 11911274)

1-nitropyrene results in decreased expression of protein:
- Gpx4, Slc7a11 (PMID 37993079)
- Ndufa1, Ndufa2 (PMID 29078374)
- Bcl2l1 (PMID 17240030)
- Scd1 (PMID 21872649)

1-nitropyrene results in increased expression of protein:
- Atg7, Map1lc3b (PMID 29078374)
- Bid, Cyp1a1 (PMID 17240030)
- Cyp1b1 (PMID 37993079)

1-nitropyrene results in increased phosphorylation of protein:
- Bad, Mapk1, Mapk3, Mapk8, Trp53 (PMID 17240030)

1-nitropyrene results in increased activity of protein:
- Casp2, Casp3 (PMID 21872649)

1-nitropyrene results in increased stability of mRNA:
- Cyp1a1 (PMID 19961161)

1-nitropyrene results in increased secretion of protein:
- Il6 (PMID 29078374)

1-nitropyrene results in increased mutagenesis of gene:
- Kras (PMID 10396879)

1-nitropyrene affects the localization of protein:
- Trp53 (PMID 17240030)

Interactions in context:
- AHR affects the susceptibility to 1-nitropyrene (PMID 12117779)
- 1-nitropyrene results in increased phosphorylation of and results in increased activity of AKT1 protein (PMID 17240030)
- ATG7 protein affects the reaction [1-nitropyrene results in increased expression of MAP1LC3B protein] (PMID 29078374)
- ATG7 protein affects the reaction [1-nitropyrene results in increased secretion of IL6 protein] (PMID 29078374)
- ATG7 protein affects the susceptibility to 1-nitropyrene (PMID 29078374)
- [3-methyladenine co-treated with Taurine] inhibits the reaction [1-nitropyrene results in decreased expression of ATP5PD mRNA] (PMID 29078374)
- 1-nitropyrene results in increased cleavage of and results in increased activity of CASP3 protein (PMID 17240030)
- methyl-beta-cyclodextrin inhibits the reaction [1-nitropyrene results in increased activity of CASP3 protein] (PMID 21872649)
- 1-nitropyrene results in increased cleavage of and results in increased activity of CASP8 protein (PMID 17240030)
- deguelin inhibits the reaction [1-nitropyrene results in increased stability of CYP1A1 mRNA] (PMID 19961161)
- triciribine inhibits the reaction [1-nitropyrene results in increased stability of CYP1A1 mRNA] (PMID 19961161)
- 3-methyladenine inhibits the reaction [1-nitropyrene results in increased secretion of IL6 protein] (PMID 29078374)
- [Taurine co-treated with 3-methyladenine] inhibits the reaction [1-nitropyrene results in increased secretion of IL6 protein] (PMID 29078374)
- [1-nitropyrene co-treated with KC 400] results in increased mutagenesis of KRAS gene (PMID 10396879)
- [1-nitropyrene co-treated with Polychlorinated Biphenyls] results in increased mutagenesis of KRAS gene (PMID 11746253)
- [Bleomycin co-treated with 1-nitropyrene] results in increased mutagenesis of KRAS gene (PMID 12616606)
- [3-methyladenine co-treated with Taurine] inhibits the reaction [1-nitropyrene results in decreased expression of NDUFA1 mRNA] (PMID 29078374)
- [3-methyladenine co-treated with Taurine] inhibits the reaction [1-nitropyrene results in decreased expression of NDUFA2 mRNA] (PMID 29078374)
- [3-methyladenine co-treated with Taurine] inhibits the reaction [1-nitropyrene results in decreased expression of NDUFC2 mRNA] (PMID 29078374)
- [3-methyladenine co-treated with Taurine] inhibits the reaction [1-nitropyrene results in decreased expression of NDUFS4 mRNA] (PMID 29078374)
- SCD1 protein results in decreased susceptibility to 1-nitropyrene (PMID 21872649)

Effects on cell and tissue processes:
- 1-nitropyrene results in increased ferroptosis, in Placenta, Trophoblasts (PMID 37993079)
- 1-nitropyrene affects glutathione metabolic process, in Placenta (PMID 37993079)
- [1-nitropyrene affects glutathione metabolic process] which results in decreased abundance of Glutathione, in Placenta (PMID 37993079)
- 1-nitropyrene affects iron ion homeostasis, in Placenta (PMID 37993079)
- [1-nitropyrene affects iron ion homeostasis] which results in increased abundance of Iron, in Placenta (PMID 37993079)
- 1-nitropyrene results in increased leukocyte migration involved in inflammatory response, in Lung (PMID 29078374)
- 3-methyladenine inhibits the reaction [1-nitropyrene results in increased leukocyte migration involved in inflammatory response], in Lung (PMID 29078374)
- ATG7 protein affects the reaction [1-nitropyrene results in increased leukocyte migration involved in inflammatory response], in Lung (PMID 29078374)
- Taurine promotes the reaction [3-methyladenine inhibits the reaction [1-nitropyrene results in increased leukocyte migration involved in inflammatory response]], in Lung (PMID 29078374)
- 1-nitropyrene affects lipid oxidation, in Placenta (PMID 37993079)
- [1-nitropyrene affects lipid oxidation] which results in increased abundance of Malondialdehyde, in Placenta (PMID 37993079)
- 1-nitropyrene affects placenta development, in Placenta (PMID 37993079)
- 1-nitropyrene results in increased reactive oxygen species biosynthetic process, in Lung (PMID 29078374)
- 3-methyladenine inhibits the reaction [1-nitropyrene results in increased reactive oxygen species biosynthetic process], in Lung (PMID 29078374)
- ATG7 protein affects the reaction [1-nitropyrene results in increased reactive oxygen species biosynthetic process], in Lung (PMID 29078374)
- ATG7 protein affects the reaction [3-methyladenine inhibits the reaction [1-nitropyrene results in increased reactive oxygen species biosynthetic process]], in Lung (PMID 29078374)
- ATG7 protein affects the reaction [[Taurine co-treated with 3-methyladenine] inhibits the reaction [1-nitropyrene results in increased reactive oxygen species biosynthetic process]], in Lung (PMID 29078374)
- [Taurine co-treated with 3-methyladenine] inhibits the reaction [1-nitropyrene results in increased reactive oxygen species biosynthetic process], in Lung (PMID 29078374)
- 1-nitropyrene results in decreased superoxide dismutase activity, in Placenta (PMID 37993079)
